hsa-miR-4421
Mus musculus, miRTarBase

Content: experimentally tested microRNA to target interactions; genes are those of the organism named

Weak evidence from HITS-CLIP聽, PMID 24038734 (2):
Fam216a, Zfp703
